carbonic anhydrase

Organism: Escherichia coli K-12

Subunits
Carbonic anhydrase 2 (can, UniProt P61517), EC 4.2.1.1. Involved in carbonate dehydratase activity. H(2)CO(3) = CO(2) + H(2)O.
Carbonic anhydrase 1 (cynT, UniProt P0ABE9), EC 4.2.1.1. Involved in carbonate dehydratase activity. Reversible hydration of carbon dioxide. Carbon dioxide formed in the bicarbonate-dependent decomposition of cyanate by cyanase (cynS) diffuses out of the cell faster than it would be hydrated to bicarbonate, so the apparent function of this enzyme is to catalyze the hydration of carbon dioxide and thus prevent depletion of cellular bicarbonate.

Reactions catalysed
Carbon dioxide + Water => Hydrogen carbonate
Carbon dioxide + Water => Hydrogen Ion + Hydrogen carbonate